CDP-diacylglycerol biosynthesis in Pseudomonas paraeruginosa (strain DSM 24068 / PA7) (Pseudomonas aeruginosa (strain PA7))

Class: Phospholipid metabolism

Sub-pathway: CDP-diacylglycerol from sn-glycerol 3-phosphate
Step 1 of 3: Glycerol-3-phosphate acyltransferase, gene plsB (PSPA7_1466), UniProt A6V1B5, EC 2.3.1.15
  sn-glycerol 3-phosphate + an acyl-CoA = a 1-acyl-sn-glycero-3-phosphate + CoA [RHEA:15325]
  Location: Cell inner membrane; Peripheral membrane protein; Cytoplasmic side
  Evidence for the pathway: by sequence model
